Category: Ghrelin
Organism: Homo sapiens
Source: NetPath pathway

Members (79):
1. ACACA, ACACB, AKT1, ALPL, AP2M1, ARRB1, ARRB2, BAD, BSX, CAMK2A, CAMKK2, CASP3, CHUK, CPT1C, CREB1, CTNNB1, CYP19A1, DOK1, DRD1, EIF2S1, ELK1, FOXO1, FOXO3, FYN, GHRL, GHSR, GNAI2, GNAQ, GNAS, GPR83, GRB2, GRIN1, GRIN2B, GSK3A, GSK3B, HTR2C, IKBKB, IRS1, KCNB1, KCNQ2, MAP3K5, MAPK1, MAPK14, MAPK3, MC3R, MTOR, NFKB1, NFKBIA, NOS1, NOS3
2. PDPK1, PIK3CB, PIK3R1, PPARG, PRKAA1, PRKAA2, PRKCA, PRKCB, PRKCD, PRKCE, PRKCQ, PRKCZ, PTPN6, RAF1, RB1, RELA, RICTOR, RPS6, RPS6KB1, RPS6KB2, RPTOR, SHC1, SIRT1, SRC, SSTR5, STAT3, STK11, TP53, UCP2